Reaction: 2 GDP (MNXM1103285) + alpha-D-Mannosyl-(1->3)-alpha-D-mannosyl-(1->3)-alpha-D-mannosyl-(1->3)-N-acetyl-alpha-D-glucosaminyl-diphospho-ditrans,octacis-undecaprenol (MNXM1372163) + 2 H(+) (MNXM1) = 2 GDP-alpha-D-mannose (MNXM1104188) + alpha-D-Mannosyl-(1->3)-N-acetyl-alpha-D-glucosaminyl-diphospho-ditrans,octacis-undecaprenol (MNXM1372161)
Mass and charge balanced.
Compounds:
- GDP (MNXM1103285; chebi:58189), C10H12N5O11P2, charge -3, SMILES NC1=NC2=C(N=CN2[C@@H]2O[C@H](COP(=O)([O-])OP(=O)([O-])[O-])[C@@H](O)[C@H]2O)C(=O)N1
- alpha-D-Mannosyl-(1->3)-alpha-D-mannosyl-(1->3)-alpha-D-mannosyl-(1->3)-N-acetyl-alpha-D-glucosaminyl-diphospho-ditrans,octacis-undecaprenol (MNXM1372163; keggC:C21781), C81H135NO27P2, charge 0, SMILES CC(=O)N[C@H]1[C@@H](OP(=O)(O)OP(=O)(O)OC/C=C(/C)CC/C=C(/C)CC/C=C(/C)CC/C=C(/C)CC/C=C(/C)CC/C=C(/C)CC/C=C(/C)CC/C=C(/C)CC/C=C(\C)CC/C=C(\C)CCC=C(C)C)O[C@H](CO)[C@@H](O)[C@@H]1O[C@H]1O[C@H](CO)[C@@H](O)[C@H](O[C@H]2O[C@H](CO)[C@@H](O)[C@H](O[C@H]3O[C@H](CO)[C@@H](O)[C@H](O)[C@@H]3O)[C@@H]2O)[C@@H]1O
- H(+) (MNXM1; mnx:PROTON), H, charge 1, SMILES [H+]
- GDP-alpha-D-mannose (MNXM1104188; chebi:57527), C16H23N5O16P2, charge -2, SMILES NC1=NC2=C(N=CN2[C@@H]2O[C@H](COP(=O)([O-])OP(=O)([O-])O[C@H]3O[C@H](CO)[C@@H](O)[C@H](O)[C@@H]3O)[C@@H](O)[C@H]2O)C(=O)N1
- alpha-D-Mannosyl-(1->3)-N-acetyl-alpha-D-glucosaminyl-diphospho-ditrans,octacis-undecaprenol (MNXM1372161; keggC:C21780), C69H115NO17P2, charge 0, SMILES CC(=O)N[C@H]1[C@@H](OP(=O)(O)OP(=O)(O)OC/C=C(/C)CC/C=C(/C)CC/C=C(/C)CC/C=C(/C)CC/C=C(/C)CC/C=C(/C)CC/C=C(/C)CC/C=C(/C)CC/C=C(\C)CC/C=C(\C)CCC=C(C)C)O[C@H](CO)[C@@H](O)[C@@H]1O[C@H]1O[C@H](CO)[C@@H](O)[C@H](O)[C@@H]1O

The same reaction in each source database:
- KEGG: 2 GDP-mannose + alpha-D-Mannosyl-(1->3)-N-acetyl-alpha-D-glucosaminyl-diphospho-ditrans,octacis-undecaprenol <=> 2 GDP + alpha-D-Mannosyl-(1->3)-alpha-D-mannosyl-(1->3)-alpha-D-mannosyl-(1->3)-N-acetyl-alpha-D-glucosaminyl-diphospho-ditrans,octacis-undecaprenol

Names: GDP-alpha-D-mannose:alpha-D-mannosyl-(1->3)-N-acetyl-alpha-D-glucosaminyl-diphospho-ditrans,octacis-undecaprenol 3-alpha-mannosyltransferase (configuration-retaining); mannosyl-N-acetyl-alpha-D-glucosaminyl-diphospho-ditrans,octacis-undecaprenol 3-alpha-mannosyltransferase
EC numbers: 2.4.1.349 (mannosyl-N-acetyl-alpha-D-glucosaminyl-diphospho-ditrans,octacis-undecaprenol 3-alpha-mannosyltransferase)
Source identifiers: KEGG R11938
MetaNetX MNXR198364
